A KEGG ortholog group

Reactions catalysed
* Heme + 3 Reduced acceptor + 3 Oxygen <=> Biliverdin-IX-delta + CO + Fe2+ + 3 Acceptor + 3 H2O (R11816)
* Heme + 3 Reduced acceptor + 3 Oxygen <=> Biliverdin-IX-beta + CO + Fe2+ + 3 Acceptor + 3 H2O (R11817)

Pathways
* Porphyrin metabolism (map00860)
* Biosynthesis of secondary metabolites (map01110)

Functional classification
* Enzymes > 1. Oxidoreductases > 1.14  Acting on paired donors, with incorporation or reduction of molecular oxygen > 1.14.99  Miscellaneous > 1.14.99.58  this ortholog

The ortholog described above: heme oxygenase (biliverdin-IX-beta and delta-forming)
KEGG ortholog K07215
Symbol: pigA, hemO
EC: 1.14.99.58

Genes in model organisms
* Pseudomonas aeruginosa PAO1: hemO

Cross-references
* COG: COG3230

References
* Friedman J et al. Structural basis for novel delta-regioselective heme oxygenation in the opportunistic pathogen Pseudomonas aeruginosa. Biochemistry 43:5239-45 (2004) doi:10.1021/bi049687g
